Reaction: PMF (MNXM01) [side 1] + pyridoxine (MNXM419) [side 1] = PMF (MNXM01) [side 2] + pyridoxine (MNXM419) [side 2]
Mass and charge balanced. Transport between compartments.
Compounds:
- PMF (MNXM01; mnx:PMF), H, charge 1, SMILES [H+]
- pyridoxine (MNXM419; chebi:16709), C8H11NO3, charge 0, SMILES CC1=NC=C(CO)C(CO)=C1O

The same reaction in each source database:
- MetaCyc: pyridoxine [outside] + H+ [outside] => pyridoxine [inside] + H+ [inside]

Names: pyridoxine:proton symport

Source identifiers: MetaCyc RXN3O-9919
MetaNetX MNXR200668
